RPTOR (Homo sapiens): relations recorded in PhosphoSitePlus

RPTOR has its phosphorylation controlled by CDK1 [PMID 19864431, 20169205, 21071439, 21325048, 21460630, 21712546 and 6 more]; CILK1 [PMID 22356909]; DAPK2 [PMID 18722121, 20169205, 21071439, 21325048, 25361081, 27251275]; GSK3B [PMID 15302935, 16964243, 18187866, 18220336, 18439900, 18452278 and 95 more]; LATS1 [PMID 32015438]; LATS2 [PMID 32015438]; MAPK1 [PMID 15302935, 16964243, 18187866, 18452278, 18491316, 18669648 and 64 more]; MAPK11 [PMID 15302935, 16964243, 18187866, 18452278, 18491316, 18669648 and 63 more]; MAPK3 [PMID 15302935, 16964243, 18187866, 18452278, 18491316, 18669648 and 64 more]; MAPK8 [PMID 15302935, 16964243, 18187866, 18452278, 18491316, 18669648 and 64 more]; MTOR [PMID 15302935, 16964243, 18187866, 18452278, 18491316, 18669648 and 64 more]; NLK [PMID 15302935, 16964243, 18187866, 18452278, 18491316, 18669648 and 63 more]; PRKAA1 [PMID 18220336, 18439900, 18669648, 18722121, 19276368, 19369195 and 48 more]; PRKAA2 [PMID 18439900, 20169205, 20227367, 20354225, 21460621, 21460630 and 21 more]; PRKACA [PMID 32312749, 34673774]; RPS6KA1 [PMID 18220336, 18439900, 18669648, 18722121, 19276368, 19369195 and 30 more]; TBK1 [PMID 18669648, 18691976, 18722121, 19276368, 19369195, 19413330 and 38 more]; ULK1 [PMID 15302935, 16964243, 18187866, 18439900, 18452278, 18491316 and 91 more]; ULK2 [PMID 18439900, 18452278, 18669648, 18691976, 19346248, 19369195 and 60 more].
RPTOR has its state changed by PRKAA1 [PMID 18220336, 18439900, 18669648, 18722121, 19276368, 19369195 and 49 more].